trimethylamine
Rattus norvegicus, Comparative Toxicogenomics Database, MeSH C023336

Interactions in context:
- FMO3 protein results in increased oxidation of trimethylamine (PMID 11414682)
- trimethylamine inhibits the reaction [FMO3 protein results in increased oxidation of Methimazole] (PMID 11414682)

Effects on cell and tissue processes:
- [furan affects water homeostasis] which results in increased abundance of trimethylamine, in Liver (PMID 27402187)
